AQY1 (SGD:S000006396)
Organism: Saccharomyces cerevisiae S288C
Type: Gene Ontology causal activity model

Annotated activities:
- AQY1 acts in ascospore formation [mutant phenotype: PMID 15583134]
- AQY1 acts in water transport [mutant phenotype: PMID 9765289]
- AQY1 acts in transmembrane transport [genetic interaction: PMID 11158584]
- AQY1 has water channel activity [genetic interaction: PMID 11158584]
Other statements:
- AQY1 (located in endoplasmic reticulum) [high throughput direct assay: PMID 26928762]
- AQY1 (located in plasma membrane) [direct assay: PMID 10092523]